SFTA1P (Homo sapiens): relations recorded in Comparative Toxicogenomics Database

SFTA1P is affected by 4,4'-sulfonyldiphenol [PMID 25912373]; Arsenic [PMID 32525701]; aflatoxin B1 [PMID 22100608, 27153756]; aristolochic acid A [PMID 33212167]; benzo[a]pyrene [PMID 27901495]; bisphenol F [PMID 33476716]; butan-1-ol [PMID 29432896]; ethanol [PMID 29432896]; isobutanol [PMID 29432896]; methylisothiazolinone [PMID 31629900]; propofol [PMID 35238236]; sodium arsenite [PMID 34032870]; temozolomide [PMID 31758290].